2-amino-2-methyl-1,3-propandiol
Homo sapiens, Comparative Toxicogenomics Database, MeSH C019250

Effects on cell and tissue processes:
- [bufalin affects alcohol metabolic process] which results in decreased abundance of 2-amino-2-methyl-1,3-propandiol, in A549 Cells (PMID 36924737)
